A biochemical reaction

Equation:
Phenylethyl alcohol + NAD+ <=> Phenylacetaldehyde + NADH + H+

Compounds:
- NAD+ (C00003, C21H28N7O14P2)
- NADH (C00004, C21H29N7O14P2)
- H+ (C00080, H)
- Phenylacetaldehyde (C00601, C8H8O)
- Phenylethyl alcohol (C05853, C8H10O)

Substrate-product pairs:
- NAD+ / NADH (RC00001)
- Phenylacetaldehyde / Phenylethyl alcohol (RC00087)

Pathways:
- Phenylalanine metabolism (map00360)

Name of this reaction: phenylethylalcohol:NAD+ oxidoreductase
KEGG reaction R02611

Enzymes:
- aryl-alcohol dehydrogenase (EC 1.1.1.90)

Orthologs:
- aryl-alcohol dehydrogenase (K00055)
